A biochemical reaction

[Equation]
all-trans-Hexaprenyl diphosphate + H2O <=> Colleterpenol + Diphosphate

[Compounds]
  H2O (C00001, H2O)
  Diphosphate (C00013, H4P2O7)
  all-trans-Hexaprenyl diphosphate (C01230, C30H52O7P2)
  Colleterpenol (C22838, C30H50O)

The reaction described above: pentaprenyl-diphosphate diphosphate-lyase [cyclizing, colleterpenol-forming]
KEGG reaction R13228

[Enzymes]
  colleterpenol synthase (EC 4.2.3.213)

[Cross-references]
  RHEA: 77982
